Caption: The life cycle of coronavirus: At the beginning, S protein binds to the ACE2 receptor in host cells. Then, the conformation of S protein is changed and causes the virus envelope to merge with the cell membrane via the endosomal pathway. Next coronavirus releases its RNA into the host cell. Genome RNA is translated to viral replicas polyproteins pp1a and 1ab. That polyproteins disparted to small proteins by proteinases. Polymerase makes some of subgenomic mRNAs by discontinuous transcription and finally translated to viral proteins. Viral proteins and genome RNA are assembled to the ER and Golgi. After that, it transported via vesicles and released out of the cell. ACE2, angiotensin-converting enzyme 2; ER, endoplasmic reticulum; ERGIC, ER–Golgi intermediate compartment
Paper: Neuropathies and neurological dysfunction induced by coronaviruses. Mina Gholami, et al. J Neurovirol. 2021;27(3):380-396. PMC8117458, F1
Pathway figure: Neuropathies and neurological dysfunction induced by coronaviruses
